Possible Homo sapiens genes, matched automatically to the figure's text: XPC, SIRT3, RANBP9, MIR384, FLOT1, ERCC1, ATR, ATM, SERPINE2, ITGB1, NDRG1, UCHL3, STX18, SPOP, H2AX, NPAS2, GTSE1

Caption: Key targets and modulators in the DDR pathway that regulate resistance to radio- and chemotherapy. NSCLC primarily utilizes three DNA repair pathways: Homologous recombination, non-homologous end joining, and nucleotide excision repair. Each pathway is categorized into three functional components: sensors (damage recognition), transducers (signal amplification/kinase activation), and effectors (repair execution). P53 and P21 interact to regulate cell cycle progression and apoptosis. Key regulatory factors and their functions are mapped to their respective components. Red indicates radiotherapy-associated regulators, while blue represents chemotherapy-associated regulators. These factors target core DDR components, influencing NSCLC resistance to radiotherapy and chemotherapy
Paper: Targeting DNA Damage Response-Mediated Resistance in Non-Small Cell Lung Cancer: From Mechanistic Insights to Drug Development. Xue Gong, et al. Curr Oncol. 2025 Jul;32(7). PMC12293334, F2
Pathway figure: Key targets and modulators in the DDR pathway that regulate resistance to radio- and chemotherapy
